Gene cluster studied by experiment.
Organism: Flavobacterium johnsoniae
Genome: NC_009441.1 , 4877994-4935368
Loci: Fjoh_4080-Fjoh_4106
Evidence: growth assay
PMID: 19717629

Genes in order:

FJOH_RS21090, 1-2751 (-): CAZyme, CBM67 + GH78
FJOH_RS21095, 2938-4026 (-): hypothetical protein
FJOH_RS21100, 4100-5668 (-): CAZyme, GH142
FJOH_RS21105, 5855-8305 (-): CAZyme, GH95
FJOH_RS21110, 8581-9999 (-): CAZyme, CE19
FJOH_RS21120, 10150-12930 (-): CAZyme, CBM67 + GH78
FJOH_RS21125, 13080-14942 (-): CAZyme, GH143
FJOH_RS21130, 15238-16155 (-): CAZyme, GH43_18
FJOH_RS21135, 16254-17822 (-): CAZyme, GH28
FJOH_RS21140, 18053-19459 (-): CAZyme, GH140
FJOH_RS21145, 19616-22711 (-): CAZyme, PL29
FJOH_RS21150, 22954-24660 (-): CAZyme, PL1_2
FJOH_RS21155, 24869-25537 (-): DUF3826 domain-containing protein
FJOH_RS21160, 25721-27433 (-): CAZyme, PL1_2
FJOH_RS21165, 27538-29538 (-): RagB/SusD family nutrient uptake outer membrane protein
FJOH_RS21170, 29557-32928 (-): transporter, TC 1.B.14.6.1
FJOH_RS21175, 33596-34582 (-): CAZyme, CE8
FJOH_RS21180, 34798-36816 (-): CAZyme, GH127
FJOH_RS21185, 36995-39454 (-): CAZyme, PL1_2
FJOH_RS21190, 39470-41797 (-): CAZyme, GH139
FJOH_RS21195, 41959-43383 (-): CAZyme, CE20
FJOH_RS21200, 43649-47038 (-): CAZyme, GH106
FJOH_RS21205, 47290-50541 (-): CAZyme, GH2
FJOH_RS21210, 50847-51971 (-): CAZyme, GH137
FJOH_RS21215, 52092-53768 (-): hypothetical protein
FJOH_RS21220, 53942-56128 (-): CAZyme, GH78
FJOH_RS21225, 56557-57375 (-): transcription factor, HTH_AraC,HTH_AraC,DBD-SUPERFAMILY + 0035607,DBD-SUPERFAMILY + 0035607

Together, these records describe pectin degradation locus of Flavobacterium johnsoniae (PUL0482).